LHX9 (LIM homeobox 9)
Homo sapiens, CollecTRI

Content: signed transcription factor to target gene interactions collected from curated and text-mined resources

Targets with no sign in the literature, counted as activated by default (3):
- GNRHR (gonadotropin releasing hormone receptor): ExTRI; PMID 16613990
- GATA4 (GATA binding protein 4): ExTRI; PMID 18577233
- LMO3 (LIM domain only 3): ExTRI; PMID 23136391
